Compound: Ioxynil octanoate
KEGG compound C18740

## Properties
* Formula: C15H17I2NO2
* Exact mass: 496.9349
* Mol weight: 497.11

## Classification
* Pesticides > Pesticides > Herbicides > Nitrile herbicides

## Cross-references
* CAS: 3861-47-0
* PubChem: 124489414
* ChEBI: 81928
